Pathway figure: Model for the control of fimB expression and type 1 fimbriation by RfaH and MicA
Paper: RfaH Suppresses Small RNA MicA Inhibition of fimB Expression in Escherichia coli K-12. Alexandra Moores, et al. J Bacteriol. 2014 Jan;196(1):148-156. PMC3911127, F11
Text mining of the figure suggests these Homo sapiens genes: MICA, PC, IRF6

Caption: Model for the control of fimB expression and type 1 fimbriation by RfaH and MicA. (a) Misfolded outer membrane proteins (MOMP) activate protease DegS to cleave RseA, releasing σE to activate micA transcription (, ). (b) Procaine (Pc) activates EnvZ/OmpR to also induce σE and hence micA expression (). (c) Mutation of rfaH also leads to changes in LPS core biosynthesis that cause misfolding of outer membrane proteins and hence induction of σE and hence micA expression. (d) Procaine activates an alternative envelope stress pathway (Sx-Rx). (e) RfaH is postulated to inhibit fimB transcription indirectly by activation expression of Sx and/or Rx. (f and g) SlyA enhances fimB expression directly () (f) but is also postulated (g) to enhance expression of an unknown factor (Fx) that prevents Sx-Rx signaling in the absence of procaine. (h) FimB catalyzes off-to-on inversion of fimS to enhance expression of type 1 fimbriae (T1F). (i) Type 1 fimbriae stimulate inflammation by enhancing LPS-activated host signaling pathways (). Stimulatory and inhibitory interactions are indicated by arrows and diamonds, respectively. Dotted lines represent speculative pathways. OM, outer membrane; IM, inner membrane.
